Increased, protein expression of proprotein convertase subtilisin/kexin type 9 (PCSK9) leads to Increased, plasma low-density lipoprotein (LDL) cholesterol
Key event relationship 3389, AOP-Wiki
Upstream event: Increased, protein expression of proprotein convertase subtilisin/kexin type 9 (PCSK9)
Downstream event: Increased, plasma low-density lipoprotein (LDL) cholesterol

Taxa (evidence): mammals (high)
Life stages: All life stages (moderate)
Sex: Unspecific (high)

Part of:
- Activation, Pregnane-X receptor, NR1I2 leads to increased plasma low-density lipoprotein (LDL) cholesterol via increased PCSK9 protein expression (AOP 548)

Description:
Cholesterol has a variety of roles in organisms, including as a cellular membrane component that helps maintain structure and fluidity, and a precursor for steroid hormones (Sakakura et al. 2001; Horton et al. 2003; Howe et al. 2017). In the nucleus, Sterol regulatory element-binding proteins (SREBPs) regulate transcription rates, increasing protein expression of proprotein convertase subtilisin/kexin type 9 (PCSK9; Lambert et al. 2006; Seidah et al. 2014). Proprotein convertase subtilisin/kexin type 9 is also referred to as Neural Apoptosis-Regulated Convertase-1 (NARC-1; Horton et al. 2003; Benjannet et al. 2004). PCSK9 binds to low density lipoprotein receptor (LDLR) on the surface of liver cells, resulting in the degradation of LDLR and decreased uptake of cholesterol (Poirier et al. 2008; Seidah et al. 2014). Decreased uptake of cholesterol results in high levels of plasma low-density lipoprotein (LDL) cholesterol. Individuals with high levels of plasma low-density lipoprotein (LDL) cholesterol have departed from lipid homeostasis in maintaining cholesterol levels needed for typical function, and in displaying hypercholesterolemia are at greater risk of cardiovascular events (Lalanne et al. 2005; Lambert et al. 2006).

Evidence collection:
This Key Event Relationship was developed as part of an Environmental Protection Agency effort to represent putative AOPs from peer-reviewed literature which were heretofore unrepresented in the AOP-Wiki. Itkonen et al. (2023) focused on identifying Adverse Outcome Pathways that linked PXR activation to increased level of plasma low-density lipoprotein (LDL) cholesterol through review of existing literature, and provided initial network analysis.
Cited empirical studies are focused on proprotein convertase subtilisin/kexin type 9 protein and resulting increased plasma low-density lipoprotein (LDL) cholesterol levels in mammals, in support of development of AOP 548 for Itkonen et al. (2023) content.
Authors of KER 3389 did a further evaluation of published peer-reviewed literature to provide additional evidence in support of the key event relationship.

Biological plausibility:
Proprotein convertase subtilisin/kexin type 9 (PCSK9) and plasma low-density lipoprotein (LDL) cholesterol have been studied in a variety of gene-knockout, gene transfection, and diet studies designed to disrupt maintenance of lipid homeostasis in laboratory mammals. Evidence from gene expression and protein expression studies show a consistent response in increase of PCSK9 activity leading to an increase in plasma low-density lipoprotein (LDL) cholesterol. In addition, study of low density lipoprotein receptor (LDLR) degradation and SREBP2 activation of PCSK9 help to understand the mechanism for regulation of cholesterol uptake in this key event relationship.

Empirical evidence:
Species | Duration | Dose | Increased PCSK9/NARC-1? | Increased plasma cholesterol? | Summary | Citation
Mouse (Mus musculus) | 7 days | Transgenic mice that overexpress NARC-1. | yes | yes | Transgenic mice that overexpress NARC-1 compared to wild-type mice led to statistically significant increased non-HDL cholesterol levels in transgenic mice versus wild-type mice. | Benjannet et al. (2004)
Mouse (Mus musculus) | 9 days | Transgenic mice that overexpress PCSK9. | yes | yes | Transgenic mice that overexpress PCSK9 protein per immunoblot compared to control mice led to statistically significant increased cholesterol in transgenic mice versus wild-type mice, per immunoblot identity was LDL cholesterol. | Lalanne et al. (2005)
Mouse (Mus musculus) | 5 days | Transgenic mice that overexpress PCSK9. | yes | yes | Transgenic mice that overexpress PCSK9 protein per immunoblot compared to control mice led to statistically significant increased cholesterol in transgenic mice versus wild-type mice, per immunoblot increase included LDL cholesterol. | Lambert et al. (2006)

Taxonomic applicability:
Life Stage: All life stages.
Sex: Applies to both males and females.
Taxonomic: Primarily studied in humans and laboratory rodents.

References:
Benjannet, S., Rhainds, D., Essalmani, R., Mayne, J., Wickham, L., Jin, W., Asselin, M.-C., Hemelin, J., Varret, M., Allrd, D., Trillard, M., Abifadel, M., Tebon, T., Attie, A.D., Rader, D.J., Boileau, C., Brissette, L., Chretien, M., Prat, A., and Seidah, N.G. 2004. NARC-1/PCSK9 and its natural mutants: Zymogen cleavage and effects on the low density lipoprotein (LDL) receptor and LDL cholesterol. The Journal of Biological Chemistry. 279(47): 48865–48875.
Horton, J.D., Shah, N.A., Warrington, J.A., Anderson, N.N., Park, S.W., Brown, M.S., and Goldstein, J.L. 2003. Combined analysis of oligonucleotide microarray data from transgenic and knockout mice identifies direct SREBP target genes. Proceedings of the National Academy of Sciences 100(21): 12027–
12032.
Howe, V., Sharpe, L.J., Prabhu, A.V., and Brown, A.J. 2017. New insights into cellular cholesterol acquisition: promoter analysis of human HMGCR and SQLE, two key control enzymes in cholesterol synthesis. Biochim Biophys Acta 1862: 647–657.
Itkonen, A., Hakkola, J., and Rysa, J. 2023. Adverse outcome pathway for pregnane X receptor‑induced hypercholesterolemia. Archives of Toxicology 97: 2861–2877.
Lalanne, F., Lambert, G., Amar, M.J.A., Chetiveaux, M., Zair, Y., Jarnoux, A.-L., Ouguerram, K., Friburg, J., Seidah, N.G., Brewer, Jr., H.B., Krempf, M., and Costet, P. 2005. Wild-type PCSK9 inhibits LDL clearance but does not affect apoB-containing lipoprotein production in mouse and cultured cells. Journal of Lipid Research 46: 1312–1319.
Lambert, G., Jarnoux, A.-J., Pineau, T., Pape, O., Chetiveaux, M., Laboisse, C., Krempf, M., and Costet, P. 2006. Fasting induces hyperlipidemia in mice overexpressing Proprotein Convertase Subtilisin Kexin Type 9: Lack of modulation of very-low-density lipoprotein hepatic output by the low-density lipoprotein receptor. Endocrinology 147(10): 4985–4995.
Poirier, S., Mayer, G., Benjannet, S., Bergeron, E., Marcinkiewicz, J., Nassoury, N., Mayer, H., Nimpf, J., Prat, A., and Seidah, N.G. 2008. The Proprotein Convertase PCSK9 induces the degradation of Low Density Lipoprotein Receptor (LDLR) and Its closest family members VLDLR and ApoER2. The Journal of Biological Chemistry 283(4): 2363-2372.
Sakakura, Y., Shimano, H., Sone, H., Takahashi, A., Inoue, N., Toyshima, H., Suzuki, S. and Yamada, N. 2001. Sterol regulatory element-binding proteins induce an entire pathway of cholesterol synthesis. Biochemical and Biophysical Research Communications 286: 176–183.
Seidah, N.G., Awan, Z., Chretien, M., and Mbikay, M. 2014. PCSK9: A key modulator of cardiovascular health. Circulation Research 114(6): 1022-1036.
NOTE: Italics indicate edits from John Frisch November 2024.